# References for The Choline/Ethanolaminephosphotransferase 1 (CEPT1) Family (TC 4.F.1)

Chauhan, N., L. Farine, K. Pandey, A.K. Menon, and P. Bütikofer. (2016). Lipid topogenesis - 35years on. Biochim. Biophys. Acta. [Epub: Ahead of Print]
Dewey, R.E., R.F. Wilson, W.P. Novitzky, and J.H. Goode. (1994). The AAPT1 gene of soybean complements a cholinephosphotransferase-deficient mutant of yeast. Plant Cell 6: 1495-1507.
Henneberry, A.L., G. Wistow, and C.R. McMaster. (2000). Cloning, genomic organization, and characterization of a human cholinephosphotransferase. J. Biol. Chem. 275: 29808-29815.
Parsons, W.H., M.J. Kolar, S.S. Kamat, A.B. Iii, J.J. Hulce, E. Saez, B.B. Kahn, A. Saghatelian, and B.F. Cravatt. (2016). AIG1 and ADTRP are atypical integral membrane hydrolases that degrade bioactive FAHFAs. Nat Chem Biol 12: 367-372.
Sciara, G., O.B. Clarke, D. Tomasek, B. Kloss, S. Tabuso, R. Byfield, R. Cohn, S. Banerjee, K.R. Rajashankar, V. Slavkovic, J.H. Graziano, L. Shapiro, and F. Mancia. (2014). Structural basis for catalysis in a CDP-alcohol phosphotransferase. Nat Commun 5: 4068.
Wright, M.M. and C.R. McMaster. (2002). PC and PE synthesis: mixed micellar analysis of the cholinephosphotransferase and ethanolaminephosphotransferase activities of human choline/ethanolamine phosphotransferase 1 (CEPT1). Lipids 37: 663-672.